Organism: Escherichia coli K-12 MG1655
EC: 4.2.1.-
Location: Cytoplasm
General function: Involved in catalytic activity
Specific function: Acetyl-CoA + formate = CoA + pyruvate

## Metabolites
2-Ketobutyric acid; Acetyl-CoA; Coenzyme A; Formic acid; Propionyl-CoA; Pyruvic acid

## Gene Ontology
Component: cell part; cytoplasm; intracellular part
Function: acetyltransferase activity; acyltransferase activity; C-acetyltransferase activity; catalytic activity; formate C-acetyltransferase activity; transferase activity; transferase activity, transferring acyl groups; transferase activity, transferring acyl groups other than amino-acyl groups
Process: alcohol metabolic process; glucose metabolic process; hexose metabolic process; metabolic process; monosaccharide metabolic process; small molecule metabolic process

## References
PMID 8265357, PMID 9278503, PMID 16738553, PMID 7773398

Protein: Formate acetyltransferase 2 (pflD, b3951, UniProt P32674); also called Pyruvate formate-lyase 2